Reaction: (24R,24(1)R)-fucosterol epoxide (MNXM4165) = desmosterol (MNXM730572) + acetaldehyde (MNXM75)
Mass and charge balanced.

The same reaction in each source database:
- KEGG: (24R,24(1)R)-Fucosterol epoxide <=> Desmosterol + Acetaldehyde
- MetaCyc: (24R,241R)-fucosterol epoxide => desmosterol + acetaldehyde
- Rhea: (24R,24(1)R)-fucosterol epoxide = desmosterol + acetaldehyde
- ModelSEED: (24R,28R)-Fucosterol epoxide = Acetaldehyde + Desmosterol

Names: (24R,24(1)R)-fucosterol-epoxide acetaldehyde-lyase (desmosterol-forming); (24R,24'R)-Fucosterol-epoxide acetaldehyde-lyase; (24R,24'R)-fucosterol-epoxide acetaldehyde-lyase; (24R,24'R)-fucosterol-epoxide acetaldehyde-lyase (desmosterol-forming); R03723; fucosterol-epoxide lyase
EC numbers: 4.1.2.33 (fucosterol-epoxide lyase)
Source identifiers: KEGG R03723, MetaCyc FUCOSTEROL-EPOXIDE-LYASE-RXN, Rhea 10884, ModelSEED rxn02643
MetaNetX MNXR108373
